L-valine biosynthesis in Bartonella henselae (strain ATCC 49882 / DSM 28221 / CCUG 30454 / Houston 1) (Rochalimaea henselae)

Class: Amino-acid biosynthesis

Sub-pathway: L-valine from pyruvate
Step 2 of 4: Ketol-acid reductoisomerase (NADP(+)), gene ilvC (BH10890), UniProt Q6G2T6, EC 1.1.1.86
  (2R)-2,3-dihydroxy-3-methylbutanoate + NADP(+) = (2S)-2-acetolactate + NADPH + H(+) [RHEA:22068]
  (2R,3R)-2,3-dihydroxy-3-methylpentanoate + NADP(+) = (S)-2-ethyl-2-hydroxy-3-oxobutanoate + NADPH + H(+) [RHEA:13493]
  Cofactors: Mg(2+)
  Function: Involved in the biosynthesis of branched-chain amino acids (BCAA). Catalyzes an alkyl-migration followed by a ketol-acid reduction of (S)-2-acetolactate (S2AL) to yield (R)-2,3-dihydroxy-isovalerate. In the isomerase reaction, S2AL is rearranged via a Mg-dependent methyl migration to produce 3-hydroxy-3-methyl-2-ketobutyrate (HMKB). In the reductase reaction, this 2-ketoacid undergoes a metal-dependent reduction by NADPH to yield (R)-2,3-dihydroxy-isovalerate.
  Evidence for the pathway: by sequence model
Step 3 of 4: Dihydroxy-acid dehydratase, gene ilvD (BH00980), UniProt Q6G543, EC 4.2.1.9
  (2R)-2,3-dihydroxy-3-methylbutanoate => 3-methyl-2-oxobutanoate + H2O [RHEA:24809]
  (2R,3R)-2,3-dihydroxy-3-methylpentanoate => (S)-3-methyl-2-oxopentanoate + H2O [RHEA:27694]
  Cofactors: [2Fe-2S] cluster, Mg(2+)
  Evidence for the pathway: by sequence model
